Carvedilol
Oryctolagus cuniculus, Comparative Toxicogenomics Database, MeSH D000077261

Carvedilol binds to protein:
- ADRB1, ADRB2 (PMID 2462161)

Carvedilol results in decreased susceptibility to protein:
- EDN1 (PMID 18435936)

Interactions in context:
- Carvedilol inhibits the reaction [CGP 12177 binds to ADRB1 protein] (PMID 2462161)
- Carvedilol inhibits the reaction [Dihydroalprenolol binds to ADRB1 protein] (PMID 2462161)
- Carvedilol inhibits the reaction [CGP 12177 binds to ADRB2 protein] (PMID 2462161)
- Carvedilol inhibits the reaction [Dihydroalprenolol binds to ADRB2 protein] (PMID 2462161)
- Carvedilol inhibits the reaction [Cholesterol, Dietary results in increased expression of MMP2 mRNA] (PMID 17964422)
- Carvedilol inhibits the reaction [Cholesterol, Dietary results in increased expression of MMP2 protein] (PMID 17964422)
- Carvedilol inhibits the reaction [Cholesterol, Dietary results in increased expression of MMP9 mRNA] (PMID 17964422)
- Carvedilol inhibits the reaction [Cholesterol, Dietary results in increased expression of MMP9 protein] (PMID 17964422)

Effects on cell and tissue processes:
- Carvedilol results in increased apoptotic process, in Epithelium, Corneal, Cells (PMID 20028701)
- Carvedilol inhibits the reaction [Thapsigargin results in increased calcium-mediated signaling], in Epithelium, Corneal, Cells (PMID 20028701)
- Carvedilol results in increased calcium-mediated signaling, in Epithelium, Corneal, Cells (PMID 20028701)
- Thapsigargin inhibits the reaction [Carvedilol results in increased calcium-mediated signaling], in Epithelium, Corneal, Cells (PMID 20028701)
